# Carumonam sodium
KEGG compound C13016

Properties
- Formula: C12H12N6O10S2. 2Na
- Exact mass: 509.9852
- Mol weight: 510.3674

Comment
- Same as: D01560

Cross-references
- CAS: 86832-68-0
- PubChem: 583405
- ChEBI: 31363
- NIKKAJI: J39.453J
